Enzyme: NTM1
Species: Mus musculus
Database: iPTMnet
Note: the organism is that of the substrates

Substrates (methylation sites) (5):
- Klhl31 (kelch-like 31): A2 (UniProt); PMID 20668449
- Myl3 (myosin, light polypeptide 3): A2 (UniProt); PMID 20668449
- Rb1 (RB transcriptional corepressor 1): P2 (UniProt); PMID 20668449
- Rpl23a (ribosomal protein L23A): A2 (UniProt); PMID 20668449
- Set (SET nuclear proto-oncogene): A2 (UniProt); PMID 20668449
